Inhibition of the canonical mTORC1 signaling by AKT1S1/PRAS40 in absence of insulin (Human)
Organism: Homo sapiens
Type: Gene Ontology causal activity model

Activities in causal order:
1. protein serine/threonine kinase inhibitor activity, enabled by AKT1S1 [direct assay: PMID 17386266, PMID 29236692]
   input: MTOR [PMID 17386266, PMID 29236692]
   part of: negative regulation of TORC1 signaling [PMID 17386266]
   directly negatively regulates (-) step 6 (MTOR protein serine/threonine kinase activity) [direct assay: PMID 17386266, PMID 29236692]; step 2 (MTOR protein serine/threonine kinase activity) [direct assay: PMID 17386266, PMID 29236692]
2. protein serine/threonine kinase activity, enabled by MTOR [direct assay: PMID 12087098, PMID 29750193]
   input: RPS6KB2 [PMID 12087098, PMID 29750193]; RPS6KB1 [PMID 29750193]
   occurs in: lysosomal membrane [PMID 30956113]
   part of: TORC1 signaling (part of cellular response to nutrient levels) [PMID 12087098]
   directly positively regulates (+) step 4 (RPS6KB2 protein serine/threonine kinase activity) [direct assay: PMID 12087098, PMID 29750193]; step 3 (RPS6KB1 protein serine/threonine kinase activity) [direct assay: PMID 12087098, PMID 29750193]
3. protein serine/threonine kinase activity, enabled by RPS6KB1 [direct assay: PMID 1922062]
   input: RPS6 [PMID 1922062]
   part of: positive regulation of translational initiation [PMID 1922062]
   directly positively regulates (+) step 5 (RPS6 structural constituent of ribosome) [direct assay: PMID 1922062]
4. protein serine/threonine kinase activity, enabled by RPS6KB2 [direct assay: PMID 29750193]
   input: RPS6 [PMID 29750193]
   part of: positive regulation of translational initiation [PMID 29750193]
   directly positively regulates (+) step 5 (RPS6 structural constituent of ribosome) [direct assay: PMID 29750193]
5. structural constituent of ribosome, enabled by RPS6 [direct assay: PMID 34314702, PMID 8706699]
   occurs in: cytosolic ribosome [PMID 8706699]
   part of: cytoplasmic translation [PMID 34314702, PMID 8706699]
6. protein serine/threonine kinase activity, enabled by MTOR [direct assay: PMID 29750193]
   input: EIF4EBP1 [PMID 29750193]
   occurs in: lysosomal membrane [PMID 30956113]
   part of: positive regulation of translational initiation (part of TORC1 signaling (part of cellular response to nutrient levels)) [PMID 29750193]
   directly negatively regulates (-) step 7 (EIF4EBP1 translation repressor activity) [direct assay: PMID 29750193]
7. translation repressor activity, enabled by EIF4EBP1 [direct assay: PMID 22578813]
   input: EIF4E [PMID 22578813]
   part of: negative regulation of translational initiation [PMID 22578813]

Gene products: AKT1S1, EIF4E, EIF4EBP1, MTOR, RPS6, RPS6KB1, RPS6KB2